Pathway figure: Study schema
Paper: Signaling changes in the stem cell factor–AKT-S6 pathway in diagnostic AML samples are associated with disease relapse. S M Kornblau, et al. Blood Cancer J. 2011 Feb;1(2):e3. PMC3255271, Figure 1
Automatic matches of the figure's words to Homo sapiens gene names (unchecked): STAT1, STAT3, ABCG2, AN, SET

Caption: Study schema. The two-step process involves the identification of resistance-associated signaling node subpopulations followed by testing the predictive value of these profiles for disease response in an independent data set. The top portion of the diagram shows a time continuum of AML therapy, with A and B representing the time points (diagnosis and first relapse after complete response (CR) when samples were collected on the two patients for SCNP analysis). The signaling modulators, readouts, drug transporters and chemokine receptor tested are listed. The lower portion of the schema depicts the application of the chemoresistant profiles to an independent data set of 47 patients. CR, complete response; G-CSF, granulocyte colony-stimulating factor; IL-27, interleukin-27; Rx, therapy.
